Organism: Homo sapiens

Ligands in cell-cell communication lists:
1. WNT5A (Protein Wnt-5a): listed by Baccin 2019 (via LIANA), CellCall (via LIANA), CellChatDB (via LIANA), CellChatDB v2, CellPhoneDB (via LIANA), CellTalkDB, Cellinker (via LIANA), ConnectomeDB2025, EMBRACE (via LIANA), LIANA consensus, LRdb, NicheNet v1, NicheNet v2, OmniPath ligrecextra, Pavlicev 2017, Qiao 2014, Ramilowski 2015, connectomeDB2020, iTALK; ncWNT signalling; secreted signaling; KEGG: hsa04310; secreted ligand; inferred from the human pair; literature supported; stimulation; PMID 24032637, 9389482, 19910923, 25605717, 19008118, 2808370
2. WNT3A (Protein Wnt-3a): listed by Baccin 2019 (via LIANA), CellCall (via LIANA), CellPhoneDB (via LIANA), CellTalkDB, ConnectomeDB2025, EMBRACE (via LIANA), LRdb, NicheNet v1, NicheNet v2, OmniPath ligrecextra, Ramilowski 2015, connectomeDB2020, iTALK; secreted ligand; literature supported; predicted; stimulation; PMID 18215320, 19910923, 25605717, 28733458
3. WNT4 (Protein Wnt-4): listed by Baccin 2019 (via LIANA), CellCall (via LIANA), CellTalkDB, ConnectomeDB2025, EMBRACE (via LIANA), HPMR (via LIANA), LRdb, NicheNet v1, NicheNet v2, OmniPath ligrecextra, Ramilowski 2015, connectomeDB2020, iTALK; secreted ligand; inferred from the human pair; literature supported; stimulation; PMID 12325120, 25605717, 31216173
4. SFRP1 (Secreted frizzled-related protein 1): listed by CellCall (via LIANA), CellTalkDB, ConnectomeDB2025, EMBRACE (via LIANA), LIANA consensus, LRdb, NicheNet v2, OmniPath ligrecextra, Ramilowski 2015, connectomeDB2020, iTALK; secreted ligand; inferred from the human pair; literature supported; inhibition; PMID 26198319, 32196115, 6172602, 16172602
5. WNT5B (Protein Wnt-5b): listed by CellCall (via LIANA), CellChatDB (via LIANA), CellChatDB v2, ConnectomeDB2025, NicheNet v2, OmniPath ligrecextra, connectomeDB2020; ncWNT signalling; secreted signaling; KEGG: hsa04310; secreted ligand; stimulation; PMID 27036869, 25605717
6. WNT11 (Protein Wnt-11): listed by CellCall (via LIANA), CellChatDB (via LIANA), CellChatDB v2, ConnectomeDB2025, LIANA consensus, OmniPath ligrecextra; ncWNT signalling; secreted signaling; KEGG: hsa04310; stimulation; PMID 29717114
7. WNT2 (Protein Wnt-2): listed by CellCall (via LIANA), CellPhoneDB (via LIANA), CellTalkDB, ConnectomeDB2025, NicheNet v2, connectomeDB2020; secreted ligand; PMID 24032637, 32766155
8. WNT1 (Proto-oncogene Wnt-1): listed by CellCall (via LIANA), ConnectomeDB2025, NicheNet v1, connectomeDB2020; secreted ligand; predicted; PMID 28733458
9. WNT16 (Protein Wnt-16): listed by CellCall (via LIANA), NicheNet v2, connectomeDB2020; secreted ligand; PMID 26861315
10. WNT10B (Protein Wnt-10b): listed by NicheNet v1, NicheNet v2; predicted
11. WNT3 (Proto-oncogene Wnt-3): listed by ConnectomeDB2025, NicheNet v1; predicted; PMID 28733458
12. WNT7B (Protein Wnt-7b): listed by ConnectomeDB2025, NicheNet v2; PMID 28733458
13. WNT8A (Protein Wnt-8a): listed by NicheNet v1, NicheNet v2; predicted
14. WNT8B (Protein Wnt-8b): listed by NicheNet v1, NicheNet v2; predicted
15. D-Mannose: listed by MetaLinksDB; metabolite binding; score 608
16. Guanosine diphosphate: listed by MetaLinksDB; metabolite binding; score 900
17. Guanosine triphosphate: listed by MetaLinksDB; metabolite binding; score 900
18. L-Fucose: listed by MetaLinksDB; metabolite binding; score 608
19. Palmitoleic acid: listed by MetaLinksDB; metabolite binding; score 608
20. ROR1 (Inactive tyrosine-protein kinase transmembrane receptor ROR1): listed by OmniPath ligrecextra; stimulation
21. ROR2 (Tyrosine-protein kinase transmembrane receptor ROR2): listed by OmniPath ligrecextra; stimulation; PMID 12839624
22. RYK (Inactive tyrosine-protein kinase RYK): listed by OmniPath ligrecextra; stimulation
23. Sodium: listed by MetaLinksDB; metabolite binding; score 557
24. Sulfate: listed by MetaLinksDB; metabolite binding; score 499
25. WNT10A (Protein Wnt-10a): listed by NicheNet v2
26. WNT2B (Protein Wnt-2b): listed by NicheNet v2
27. WNT6 (Protein Wnt-6): listed by NicheNet v2
28. WNT9A (Protein Wnt-9a): listed by NicheNet v2
29. WNT9B (Protein Wnt-9b): listed by NicheNet v2
30. ZNRF3 (E3 ubiquitin-protein ligase ZNRF3): listed by NicheNet v2

Receptor: FZD2
Protein name: Frizzled-2